A drug

[Properties]
* Formula: C26H32N2O8
* Exact mass: 500.2159
* Mol weight: 500.54

[Efficacy]
* Antiallergic, Antipruritic, Histidine decarboxylase inhibitor

[Targets]
* HDC

[Pathways of the targets]
* Histidine metabolism (hsa00340)

The drug described above: Tritoqualine (INN)
KEGG drug D07405
Also called: Hypostamine (TN)

[Classification]
* Anatomical Therapeutic Chemical (ATC) classification > R RESPIRATORY SYSTEM > R06 ANTIHISTAMINES FOR SYSTEMIC USE > R06A ANTIHISTAMINES FOR SYSTEMIC USE > R06AX Other antihistamines for systemic use > R06AX21 Tritoqualine
* Target-based classification of drugs > Enzymes > Lyases (EC4) > Carboxy-lyases > HDC

[Comment]
* ATC code: R06AX21

[Cross-references]
* CAS: 14504-73-5
* PubChem: 51091741
* LigandBox: D07405
* NIKKAJI: J8.507C
